SynGO synapse annotation of Usp8
GO-CAM causal activity model. Organism: Rattus norvegicus.
Rationale: Fig.4A: "USP8 is present in all fractions and is notably abundant in postsynaptic density fractions (Fig. 4A)" Fig.4B: "We also found that, in a subpopulation of neurons, USP8 was located in punctate clusters and colocalized with the postsynaptic density protein PSD-95 (Fig. 4B), suggesting that it may function at synapses" Moreover, the postsynaptic localization of USP8 is supported by the ubiquitination of postsynaptic AMPARs involved in synaptic transmission.. Experimental description: "Rat dissociated hippocampal or cortical neurons from postnatal day 1 pups..."

Annotated activities:
1. activity of Usp8 [cell fractionation, cell-based assay, confocal microscopy, immunodetection assay, qualitative western immunoblotting: PMID 25505317]
   occurs in: postsynaptic density (part of glutamatergic synapse (part of hippocampal formation)) [PMID 25505317]

Gene products: Usp8